Amino Sugar and Nucleotide Sugar Metabolism III (SMP0000914, PW000895)

Organism: Escherichia coli
Category: Metabolite Pathway / Metabolic

Summary:
The synthesis of amino sugars and nucleotide sugars starts with the phosphorylation of N-Acetylmuramic acid (MurNac) through its transport from the periplasmic space to the cytoplasm. Once in the cytoplasm, MurNac and water undergo a reversible reaction catalyzed by N-acetylmuramic acid 6-phosphate etherase, producing a D-lactic acid and N-Acetyl-D-Glucosamine 6-phosphate. This latter compound can also be introduced into the cytoplasm through a phosphorylating PTS permase in the inner membrane that allows for the transport of N-Acetyl-D-glucosamine from the periplasmic space. N-Acetyl-D-Glucosamine 6-phosphate can also be obtained from chitin dependent reactions. Chitin is hydrated through a bifunctional chitinase to produce chitobiose. This in turn gets hydrated by a beta-hexosaminidase to produce N-acetyl-D-glucosamine. The latter undergoes an atp dependent phosphorylation leading to the production of N-Acetyl-D-Glucosamine 6-phosphate. N-Acetyl-D-Glucosamine 6-phosphate is then be deacetylated in order to produce Glucosamine 6-phosphate through a N-acetylglucosamine-6-phosphate deacetylase. This compound can either be isomerized or deaminated into Beta-D-fructofuranose 6-phosphate through a glucosamine-fructose-6-phosphate aminotransferase and a glucosamine-6-phosphate deaminase respectively. Glucosamine 6-phosphate undergoes a reversible reaction to glucosamine 1 phosphate through a phosphoglucosamine mutase. This compound is then acetylated through a bifunctional protein glmU to produce a N-Acetyl glucosamine 1-phosphate. N-Acetyl glucosamine 1-phosphate enters the nucleotide sugar synthesis by reacting with UTP and hydrogen ion through a bifunctional protein glmU releasing pyrophosphate and a Uridine diphosphate-N-acetylglucosamine.This compound can either be isomerized into a UDP-N-acetyl-D-mannosamine or undergo a reaction with phosphoenolpyruvic acid through UDP-N-acetylglucosamine 1-carboxyvinyltransferase releasing a phosphate and a UDP-N-Acetyl-alpha-D-glucosamine-enolpyruvate. UDP-N-acetyl-D-mannosamine undergoes a NAD dependent dehydrogenation through a UDP-N-acetyl-D-mannosamine dehydrogenase, releasing NADH, a hydrogen ion and a UDP-N-Acetyl-alpha-D-mannosaminuronate, This compound is then used in the production of enterobacterial common antigens. UDP-N-Acetyl-alpha-D-glucosamine-enolpyruvate is reduced through a NADPH dependent UDP-N-acetylenolpyruvoylglucosamine reductase, releasing a NADP and a UDP-N-acetyl-alpha-D-muramate. This compound is involved in the D-glutamine and D-glutamate metabolism.

Steps:
1. Chitin + Water => N-Acetyl-D-glucosamine + Chitin; catalysed by Probable bifunctional chitinase/lysozyme (chiA); in Cytosol
2. Chitin + Water => Chitin + Chitobiose; catalysed by Probable bifunctional chitinase/lysozyme (chiA); EC 3.2.1.14; in Cytosol
3. Chitobiose + Water => 2 N-Acetyl-D-glucosamine; catalysed by Beta-hexosaminidase (nagZ); EC 3.2.1.52; in Cytosol
4. N-Acetyl-D-glucosamine + Adenosine triphosphate => N-Acetyl-D-Glucosamine 6-Phosphate + Adenosine diphosphate + Hydrogen Ion; catalysed by N-acetyl-D-glucosamine kinase (nagK); EC 2.7.1.59; in Cytosol
5. N-Acetyl-D-Glucosamine 6-Phosphate + Water => Acetic acid + Glucosamine 6-phosphate; catalysed by N-acetylglucosamine-6-phosphate deacetylase (nagA); EC 3.5.1.25; in Cytosol
6. Glucosamine 6-phosphate + Water => Ammonium + β-D-fructofuranose 6-phosphate; catalysed by glucosamine-6-phosphate deaminase (nagB); EC 3.5.99.6; in Cytosol
7. β-D-fructofuranose 6-phosphate => β-D-Glucose 6-phosphate; catalysed by phosphoglucose isomerase (pgi); EC 5.3.1.9; in Cytosol
8. β-D-Glucose 6-phosphate => β-D-glucose 1-phosphate; catalysed by Putative beta-phosphoglucomutase (ycjU); EC 5.4.2.6
9. β-D-glucose 1-phosphate + Hydrogen Ion + Uridine triphosphate => Uridine diphosphate glucose + Pyrophosphate; catalysed by UTP--glucose-1-phosphate uridylyltransferase_ (galU); EC 2.7.7.9
10. Water + Uridine diphosphate glucose + 2 NAD => 2 NADH + 3 Hydrogen Ion + Uridine diphosphate glucuronic acid; catalysed by UDP-glucose 6-dehydrogenase (ugd); EC 1.1.1.22
11. NAD + Uridine diphosphate glucuronic acid => NADH + UDP-β-L-threo-pentapyranos-4-ulose + Carbon dioxide; catalysed by UDP-L-Ara4N formyltransferase / UDP-GlcA C-4"-decarboxylase (arnA); EC 2.1.2.13
12. UDP-β-L-threo-pentapyranos-4-ulose + L-Glutamic acid => Oxoglutaric acid + UDP-4-amino-4-deoxy-β-L-arabinopyranose; catalysed by UDP-4-amino-4-deoxy-L-arabinose--oxoglutarate aminotransferase (arnB); EC 2.6.1.87
13. 10-Formyltetrahydrofolate + UDP-4-amino-4-deoxy-β-L-arabinopyranose => Tetrahydrofolate + Hydrogen Ion + UDP-4-deoxy-4-formamido-β-L-arabinopyranose; catalysed by UDP-L-Ara4N formyltransferase / UDP-GlcA C-4"-decarboxylase (arnA); EC 2.1.2.13
14. UDP-4-deoxy-4-formamido-β-L-arabinopyranose + di-trans,octa-cis-undecaprenyl phosphate => UDP + 4-deoxy-4-formamido-α-L-arabinopyranosyl ditrans,octacis-undecaprenyl phosphate; catalysed by Undecaprenyl-phosphate 4-deoxy-4-formamido-L-arabinose transferase (arnC); EC 2.4.2.53
15. N-Acetyl-D-glucosamine [Periplasmic Space] + HPr - phosphorylated [Cytosol] => N-Acetyl-D-Glucosamine 6-Phosphate [Cytosol] + HPr [Cytosol]; catalysed by N-acetylglucosamine PTS permease (nagE) in Inner Membrane; EC 2.7.1.69
16. α-D-Glucose [Extracellular Space] + HPr - phosphorylated [Cytosol] => HPr [Cytosol]; catalysed by glucose PTS permease (ptsG, crr) in Inner Membrane
17. HPr - phosphorylated [Cytosol] + MurNAc [Periplasmic Space] => HPr [Cytosol] + MurNAc-6-P [Cytosol]; catalysed by N-acetylmuramic acid PTS permease (murP, crr) in Inner Membrane; EC 2.7.1.-
18. MurNAc-6-P + Water => N-Acetyl-D-Glucosamine 6-Phosphate + D-Lactic acid; catalysed by N-acetylmuramic acid 6-phosphate etherase (murQ); in Cytosol
19. Salicin 6-phosphate + Water => β-D-glucose 1-phosphate + 2-Hydroxybenzyl alcohol; catalysed by 6-phospho-beta-glucosidase BglB (bglB); EC 3.2.1.86
20. α-D-glucose-1-phosphate + UDP-galactose => Uridine diphosphate glucose + Galactose 1-phosphate; catalysed by galactose-1-phosphate uridylyltransferase (galT)
21. α-D-glucose-1-phosphate + Adenosine triphosphate => ADP-glucose + Pyrophosphate; catalysed by glucose-1-phosphate adenylyltransferase (glgC); EC 2.7.7.27; in Cytosol
22. Glucose 6-phosphate => α-D-Glucose 1-phosphate; catalysed by Phosphoglucomutase-1 (PGM1); EC 5.4.2.2; in Cytosol
23. Water + 1,6-Anhydro-N-acetylmuramate + Adenosine triphosphate <=> Adenosine diphosphate + MurNAc-6-P; catalysed by Anhydro-N-acetylmuramic acid kinase (anmK); EC 2.7.1.170

Linked pathways:
Starch and Sucrose Metabolism (SMP0000958) via ADP-glucose; Secondary Metabolites: Methylerythritol Phosphate and Polyisoprenoid Biosynthesis (SMP0000974) via di-trans,octa-cis-undecaprenyl phosphate

Proteins:
Glucose-specific phosphotransferase enzyme IIA component (crr, P69783); Probable bifunctional chitinase/lysozyme (chiA, P13656); PTS system glucose-specific EIICB component (ptsG, P69786); UTP--glucose-1-phosphate uridylyltransferase_ (galU, P0AEP3); Glucose-6-phosphate isomerase (pgi, P0A6T1); Phosphocarrier protein HPr (ptsH, P0AA04); N-acetylglucosamine-6-phosphate deacetylase (nagA, P0AF18); Glucosamine-6-phosphate deaminase (nagB, P0A759); Undecaprenyl-phosphate 4-deoxy-4-formamido-L-arabinose transferase (arnC, P77757); PTS system N-acetylglucosamine-specific EIICBA component (nagE, P09323); Galactose-1-phosphate uridylyltransferase (galT, P09148); Beta-hexosaminidase (nagZ, P75949); N-acetyl-D-glucosamine kinase (nagK, P75959); Phosphoglucomutase-1 (PGM1, P36871); UDP-glucose 6-dehydrogenase (ugd, P76373); N-acetylmuramic acid 6-phosphate etherase (murQ, P76535); Glucose-1-phosphate adenylyltransferase (glgC, P0A6V1); Putative beta-phosphoglucomutase (ycjU, P77366); PTS system N-acetylmuramic acid-specific EIIBC component (murP, P77272); Bifunctional polymyxin resistance protein ArnA (arnA, P77398); Anhydro-N-acetylmuramic acid kinase (anmK, P77570); 6-phospho-beta-glucosidase BglB (bglB, P11988); UDP-4-amino-4-deoxy-L-arabinose--oxoglutarate aminotransferase (arnB, P77690)

Metabolites:
1,6-Anhydro-N-acetylmuramate; 10-Formyltetrahydrofolate; 2-Hydroxybenzyl alcohol; 4-deoxy-4-formamido-α-L-arabinopyranosyl ditrans,octacis-undecaprenyl phosphate; ADP-glucose; Acetic acid; Adenosine diphosphate; Adenosine triphosphate; Ammonium; Carbon dioxide; Chitin; Chitobiose; D-Lactic acid; Galactose 1-phosphate; Glucosamine 6-phosphate; Glucose 6-phosphate; Hydrogen Ion; L-Glutamic acid; MurNAc; MurNAc-6-P; N-Acetyl-D-Glucosamine 6-Phosphate; N-Acetyl-D-glucosamine; NAD; NADH; Oxoglutaric acid; Pyrophosphate; Salicin 6-phosphate; Tetrahydrofolate; UDP; UDP-4-amino-4-deoxy-β-L-arabinopyranose; UDP-4-deoxy-4-formamido-β-L-arabinopyranose; UDP-galactose; UDP-β-L-threo-pentapyranos-4-ulose; Uridine diphosphate glucose; Uridine diphosphate glucuronic acid; Uridine triphosphate; Water; di-trans,octa-cis-undecaprenyl phosphate; α-D-Glucose; α-D-Glucose 1-phosphate; α-D-glucose-1-phosphate; β-D-Glucose 6-phosphate; β-D-fructofuranose 6-phosphate; β-D-glucose 1-phosphate

References:
PMID 779771, PMID 25539838, PMID 28977623, PMID 26159076, PMID 27592039, PMID 9205837, PMID 9278503, PMID 16738553, PMID 9143339, PMID 16630633, PMID 2668691, PMID 3284790, PMID 8240271, PMID 2190615, PMID 15489439